SynGO synapse annotation of Rps21
Organism: Mus musculus
Type: Gene Ontology causal activity model
Rationale: The supplemental table S1 contains proteins identified in the PSD preparation (Synaptic junctional protein preparation). For proteins coming from datasets derived from PSD (detergent-resistant synaptic junctions) preparations without defined selection / enrichment of the pre- or postsynaptic compartment we cannot assign these proteins to excitatory and/or inhibitory nor to the presynapse or / and postsynapse without further information.. Experimental description: Briefly adult mouse brains (2-16 months, 20 animals, 10 g wet weight) were homogenized ... p. 915
Gene products: Rps21

Annotated activities:
1. activity of Rps21 [PMID 16452087]
   occurs in: synapse (part of brain) [PMID 16452087]